prostate
Organism: Homo sapiens
Source: CancerGeneCensus, tumour types somatic

Members (14):
1. ACSL3, AR, CANT1, DDX5, ELK4, ETV5, HERPUD1, HMGN2P46, HNRNPA2B1, KLK2, NCOR2, NDRG1, SLC45A3, TMPRSS2